neoverrucosan-5beta-ol synthase
EC 4.2.3.207
Class: Lyases > Carbon-oxygen lyases > Acting on phosphates
Systematic name: geranylgeranyl- diphosphate diphosphate-lyase (neoverrucosan-5beta-ol-forming)
Also called: SapTC1

Reaction
geranylgeranyl diphosphate + H2O = neoverrucosan-5beta-ol + diphosphate

Reactions in KEGG
Geranylgeranyl diphosphate + H2O <=> Neoverrucosan-5beta-ol + Diphosphate (R13100)

Substrates
geranylgeranyl diphosphate; H2O

Products
neoverrucosan-5beta-ol; diphosphate

Comment
Requires Mg2+. Characterized from the marine bacterium Saprospira grandis.

Orthologs
neoverrucosan-5beta-ol synthase (sapTC1, K26351)

History
EC 4.2.3.207 created 2022

References
Yang YL et al. Discovery and Characterization of a New Family of Diterpene Cyclases in Bacteria and Fungi. Angew Chem Int Ed Engl 56:4749-4752 (2017) PMID:28371074
